Caption: Lipothrenin biosynthetic gene cluster (A) and the proposed biosynthetic pathway of lipothrenins (B).
Paper: Heterologous Production and Biosynthesis of Threonine-16:0dioic
acids with a Hydroxamate Moiety. Marc Stierhof, et al. J Nat Prod. 2023 Oct 27;86(10):104214. PMC10616846, F6
Pathway figure: Lipothrenin biosynthetic gene cluster (A) and
the proposed biosynthetic
pathway of lipothrenins (B)
